ICP55 (SGD:S000000880)
GO-CAM causal activity model. Organism: Saccharomyces cerevisiae S288C.

Annotated activities:
- ICP55 has aminopeptidase activity; input NFS1 [mutant phenotype: PMID 19720832]
- ICP55 has aminopeptidase activity [mutant phenotype: PMID 19837041]
- ICP55 acts in protein stabilization [mutant phenotype: PMID 19837041]
- ICP55 acts in protein processing [genetic interaction: PMID 19837041]
Other statements:
- ICP55 (located in mitochondrion) [high throughput direct assay: PMID 14562095]
- ICP55 (located in nucleus) [direct assay: PMID 19720832]